Curated chemical-gene interactions, Comparative Toxicogenomics Database
Organism: Homo sapiens

The compound results in decreased expression of mRNA:
- CASP10, CASP3, CTNNB1, PIK3CA, STAT1 (PMID 30597948)

Compound: peonidin 3-glucoside (MeSH C480521)
